Curated chemical-gene interactions, Comparative Toxicogenomics Database
Organism: Homo sapiens

The compound results in decreased geranoylation of protein:
- RAP1A (PMID 25578243)

Effects on cell and tissue processes:
- the compound results in decreased positive regulation of protein geranylgeranylation, in Liver, Cell Line, Tumor (PMID 25578243)
- the compound results in decreased positive regulation of protein geranylgeranylation, in Myoblasts, Skeletal, Cell Line, Tumor (PMID 25578243)

Compound: GGTI-2133 (MeSH C547856)
